Organism: Homo sapiens

## Subunits
Mothers against decapentaplegic homolog 2 (SMAD2, UniProt Q15796). Receptor-regulated SMAD (R-SMAD) that is an intracellular signal transducer and transcriptional modulator activated by TGF-beta (transforming growth factor) and activin type 1 receptor kinases. Binds the TRE element in the promoter region of many genes that are regulated by TGF-beta and, on formation of the SMAD2/SMAD4 complex, activates transcription. May act as a tumor suppressor in colorectal carcinoma. Positively regulates PDPK1 kinase activity by stimulating its dissociation from the 14-3-3 protein YWHAQ which acts as a negative regulator.
Mothers against decapentaplegic homolog 3 (SMAD3, UniProt P84022). Receptor-regulated SMAD (R-SMAD) that is an intracellular signal transducer and transcriptional modulator activated by TGF-beta (transforming growth factor) and activin type 1 receptor kinases. Binds the TRE element in the promoter region of many genes that are regulated by TGF-beta and, on formation of the SMAD3/SMAD4 complex, activates transcription. Also can form a SMAD3/SMAD4/JUN/FOS complex at the AP-1/SMAD site to regulate TGF-beta-mediated transcription. Has an inhibitory effect on wound healing probably by modulating both growth and migration of primary keratinocytes and by altering the TGF-mediated chemotaxis of monocytes. This effect on wound healing appears to be hormone-sensitive. Regulator of chondrogenesis and osteogenesis and inhibits early healing of bone fractures. Positively regulates PDPK1 kinase activity by stimulating its dissociation from the 14-3-3 protein YWHAQ which acts as a negative regulator.
E3 ubiquitin-protein ligase TRIM33 (TRIM33, UniProt Q9UPN9), EC 6.3.2.-. Acts as an E3 ubiquitin-protein ligase. Promotes SMAD4 ubiquitination, nuclear exclusion and degradation via the ubiquitin proteasome pathway. According to PubMed:16751102, does not promote a decrease in the level of endogenous SMAD4. May act as a transcriptional repressor. Inhibits the transcriptional response to TGF-beta/BMP signaling cascade. Plays a role in the control of cell proliferation. Its association with SMAD2 and SMAD3 stimulates erythroid differentiation of hematopoietic stem/progenitor. Monoubiquitinates SMAD4 and acts as an inhibitor of SMAD4-dependent TGF-beta/BMP signaling cascade (Monoubiquitination of SMAD4 hampers its ability to form a stable complex with activated SMAD2/3 resulting in inhibition of TGF- beta/BMP signaling cascade)

Enzyme or complex: TIF1gamma-SMAD2-SMAD3 complex